LAT2: innate immunity interactions
Curated in InnateDB. Organism: Homo sapiens.

- Complex of 4 interactors (physical association). anti bait coimmunoprecipitation, monocyte, peripheral blood, PMID 22589543
- LAT2 physically interacts with GRB2 (physical interaction; LAT2 as Adaptor Protein). anti tag coimmunoprecipitation, monocyte, histiocytic lymphoma cell, PMID 17277102